Glycosylphosphatidylinositol-mannosyltransferase II complex
Organism: Saccharomyces cerevisiae S288C
Complex Portal accession: CPX-1269
Also called: GPI-MT-II complex

Mannosyltransferase complex responsible for the transfer of the second mannose to the glycosylphosphatidylinositol (GPI) during GPI precursor assembly. GPI is a complex glycolipid with a core structure, phosphoethanolamine-6-mannose-alpha1,2-mannose-alpha1,6-mannose-alpha1,4-glucosamine-alpha1,6-inositol-phospholipid that functions as a membrane anchor for many cell surface proteins.

Gene Ontology: endoplasmic reticulum membrane (GO:0005789); glycosylphosphatidylinositol-mannosyltransferase II complex (GO:0120097); mannosyltransferase activity (GO:0000030); fungal-type cell wall organization (GO:0031505)

Components:
1. GPI18 (GPI mannosyltransferase 2, UniProt P38211)
2. PGA1 (GPI mannosyltransferase 2 subunit PGA1, UniProt P53896)

EC: 2.4.1
Evidence: physical interaction evidence used in manual assertion (ECO:0000353); intact:EBI-16398124
References: PMID 16859984, PMID 23135325